Organism: Sulfurihydrogenibium sp. (strain YO3AOP1)

Sub-pathway: L-histidine from 5-phospho-alpha-D-ribose 1-diphosphate
Step 4 of 9: 1-(5-phosphoribosyl)-5-[(5-phosphoribosylamino)methylideneamino] imidazole-4-carboxamide isomerase, gene hisA (SYO3AOP1_1665), UniProt B2V6T1, EC 5.3.1.16
  1-(5-phospho-beta-D-ribosyl)-5-[(5-phospho-beta-D-ribosylamino)methylideneamino]imidazole-4-carboxamide = 5-[(5-phospho-1-deoxy-D-ribulos-1-ylimino)methylamino]-1-(5-phospho-beta-D-ribosyl)imidazole-4-carboxamide [RHEA:15469]
  Location: Cytoplasm
  Evidence for the pathway: by sequence model
Step 5 of 9: Imidazole glycerol phosphate synthase subunit HisF, gene hisF (SYO3AOP1_1032), UniProt B2V9M8, EC 4.3.2.10
  5-[(5-phospho-1-deoxy-D-ribulos-1-ylimino)methylamino]-1-(5-phospho-beta-D-ribosyl)imidazole-4-carboxamide + L-glutamine = D-erythro-1-(imidazol-4-yl)glycerol 3-phosphate + 5-amino-1-(5-phospho-beta-D-ribosyl)imidazole-4-carboxamide + L-glutamate + H(+) [RHEA:24793]
  Location: Cytoplasm
  Function: IGPS catalyzes the conversion of PRFAR and glutamine to IGP, AICAR and glutamate. The HisF subunit catalyzes the cyclization activity that produces IGP and AICAR from PRFAR using the ammonia provided by the HisH subunit.
  Evidence for the pathway: by sequence model

Pathway: L-histidine biosynthesis (amino-acid biosynthesis) in Sulfurihydrogenibium sp. (strain YO3AOP1).
